Diphemanil metilsulfate (INN)
KEGG drug D06878
Also called: Diphemanil methylsulfate; Prantal (TN)

[Properties]
  Formula: C20H24N. CH3SO4
  Exact mass: 389.1661
  Mol weight: 389.51

[Efficacy]
  Muscarinic acetylcholine receptor antagonist

[Targets]
  CHRM3

[Pathways of the targets]
  Neuroactive ligand-receptor interaction (hsa04080)
  Cholinergic synapse (hsa04725)
  Salivary secretion (hsa04970)
  Gastric acid secretion (hsa04971)

[Classification]
  Anatomical Therapeutic Chemical (ATC) classification > A ALIMENTARY TRACT AND METABOLISM > A03 DRUGS FOR FUNCTIONAL GASTROINTESTINAL DISORDERS > A03A DRUGS FOR FUNCTIONAL GASTROINTESTINAL DISORDERS > A03AB Synthetic anticholinergics, quaternary ammonium compounds > A03AB15 Diphemanil
  Target-based classification of drugs > G Protein-coupled receptors > Rhodopsin family > Acetylcholine (muscarinic) > CHRM3

[Comment]
  Quaternary ammonium compound
  ATC code: A03AB15

[Cross-references]
  CAS: 62-97-5
  PubChem: 49661778
  ChEBI: 59782
  LigandBox: D06878
  J-GLOBAL: J388.814B
